Reactions recorded in HMDB (Homo sapiens)

2,2,2-trifluoro-N-(3-hydroxy-2-methyl-6-{[(3S)-3,5,12-trihydroxy-10-methoxy-6,11-dioxo-3-(2-oxoacetyl)-1,2,3,4,6,11-hexahydrotetracen-1-yl]oxy}oxan-4-yl)ethanimidic acid = 6-{[(2R)-2,12-dihydroxy-4-({5-hydroxy-6-methyl-4-[(2,2,2-trifluoro-1-hydroxyethylidene)amino]oxan-2-yl}oxy)-7-methoxy-6,11-dioxo-2-(2-oxoacetyl)-1,2,3,4,6,11-hexahydrotetracen-5-yl]oxy}-3,4,5-trihydroxyoxane-2-carboxylic acid
2,2,2-trifluoro-N-(3-hydroxy-2-methyl-6-{[(3S)-3,5,12-trihydroxy-10-methoxy-6,11-dioxo-3-(2-oxoacetyl)-1,2,3,4,6,11-hexahydrotetracen-1-yl]oxy}oxan-4-yl)ethanimidic acid = 6-{[(3S)-3,12-dihydroxy-1-({5-hydroxy-6-methyl-4-[(2,2,2-trifluoro-1-hydroxyethylidene)amino]oxan-2-yl}oxy)-10-methoxy-6,11-dioxo-3-(2-oxoacetyl)-1,2,3,4,6,11-hexahydrotetracen-5-yl]oxy}-3,4,5-trihydroxyoxane-2-carboxylic acid
2,2,2-trifluoro-N-(3-hydroxy-2-methyl-6-{[(3S)-3,5,12-trihydroxy-10-methoxy-6,11-dioxo-3-(2-oxoacetyl)-1,2,3,4,6,11-hexahydrotetracen-1-yl]oxy}oxan-4-yl)ethanimidic acid = 2,2,2-trifluoro-N-[2-methyl-3-(sulfooxy)-6-{[(3S)-3,5,12-trihydroxy-10-methoxy-6,11-dioxo-3-(2-oxoacetyl)-1,2,3,4,6,11-hexahydrotetracen-1-yl]oxy}oxan-4-yl]ethanimidic acid
2,2,2-trifluoro-N-(3-hydroxy-2-methylidene-6-{[(3S)-3,5,12-trihydroxy-3-(2-hydroxyacetyl)-10-methoxy-6,11-dioxo-1,2,3,4,6,11-hexahydrotetracen-1-yl]oxy}oxan-4-yl)ethanimidic acid = 6-{[(2R)-2,12-dihydroxy-4-({5-hydroxy-6-methylidene-4-[(2,2,2-trifluoro-1-hydroxyethylidene)amino]oxan-2-yl}oxy)-2-(2-hydroxyacetyl)-7-methoxy-6,11-dioxo-1,2,3,4,6,11-hexahydrotetracen-5-yl]oxy}-3,4,5-trihydroxyoxane-2-carboxylic acid
2,2,2-trifluoro-N-(3-hydroxy-2-methylidene-6-{[(3S)-3,5,12-trihydroxy-3-(2-hydroxyacetyl)-10-methoxy-6,11-dioxo-1,2,3,4,6,11-hexahydrotetracen-1-yl]oxy}oxan-4-yl)ethanimidic acid = 6-{[(3S)-3,12-dihydroxy-1-({5-hydroxy-6-methylidene-4-[(2,2,2-trifluoro-1-hydroxyethylidene)amino]oxan-2-yl}oxy)-3-(2-hydroxyacetyl)-10-methoxy-6,11-dioxo-1,2,3,4,6,11-hexahydrotetracen-5-yl]oxy}-3,4,5-trihydroxyoxane-2-carboxylic acid
2,2,2-trifluoro-N-(3-hydroxy-2-methylidene-6-{[(3S)-3,5,12-trihydroxy-3-(2-hydroxyacetyl)-10-methoxy-6,11-dioxo-1,2,3,4,6,11-hexahydrotetracen-1-yl]oxy}oxan-4-yl)ethanimidic acid = 2,2,2-trifluoro-N-(3-hydroxy-2-methylidene-6-{[(3S)-3,5,12-trihydroxy-10-methoxy-6,11-dioxo-3-[2-(sulfooxy)acetyl]-1,2,3,4,6,11-hexahydrotetracen-1-yl]oxy}oxan-4-yl)ethanimidic acid
2,2,2-trifluoro-N-(3-hydroxy-2-methylidene-6-{[(3S)-3,5,12-trihydroxy-3-(2-hydroxyacetyl)-10-methoxy-6,11-dioxo-1,2,3,4,6,11-hexahydrotetracen-1-yl]oxy}oxan-4-yl)ethanimidic acid = 2,2,2-trifluoro-N-[2-methylidene-3-(sulfooxy)-6-{[(3S)-3,5,12-trihydroxy-3-(2-hydroxyacetyl)-10-methoxy-6,11-dioxo-1,2,3,4,6,11-hexahydrotetracen-1-yl]oxy}oxan-4-yl]ethanimidic acid
(8S)-10-{[4-amino-5-hydroxy-6-(hydroxymethyl)oxan-2-yl]oxy}-6,8,11-trihydroxy-8-(2-hydroxyacetyl)-1-methoxy-5,7,8,9,10,12-hexahydrotetracene-5,12-dione = 6-{[(3S)-1-{[4-amino-5-hydroxy-6-(hydroxymethyl)oxan-2-yl]oxy}-3,12-dihydroxy-3-(2-hydroxyacetyl)-10-methoxy-6,11-dioxo-1,2,3,4,6,11-hexahydrotetracen-5-yl]oxy}-3,4,5-trihydroxyoxane-2-carboxylic acid
(8S)-10-{[4-amino-5-hydroxy-6-(hydroxymethyl)oxan-2-yl]oxy}-6,8,11-trihydroxy-8-(2-hydroxyacetyl)-1-methoxy-5,7,8,9,10,12-hexahydrotetracene-5,12-dione = 6-{[(2R)-4-{[4-amino-5-hydroxy-6-(hydroxymethyl)oxan-2-yl]oxy}-2,12-dihydroxy-2-(2-hydroxyacetyl)-7-methoxy-6,11-dioxo-1,2,3,4,6,11-hexahydrotetracen-5-yl]oxy}-3,4,5-trihydroxyoxane-2-carboxylic acid
(8S)-10-{[4-amino-5-hydroxy-6-(hydroxymethyl)oxan-2-yl]oxy}-6,8,11-trihydroxy-8-(2-hydroxyacetyl)-1-methoxy-5,7,8,9,10,12-hexahydrotetracene-5,12-dione = [(4-amino-3-hydroxy-6-{[(3S)-3,5,12-trihydroxy-3-(2-hydroxyacetyl)-10-methoxy-6,11-dioxo-1,2,3,4,6,11-hexahydrotetracen-1-yl]oxy}oxan-2-yl)methoxy]sulfonic acid
(8S)-10-{[4-amino-5-hydroxy-6-(hydroxymethyl)oxan-2-yl]oxy}-6,8,11-trihydroxy-8-(2-hydroxyacetyl)-1-methoxy-5,7,8,9,10,12-hexahydrotetracene-5,12-dione = {2-[(2S)-4-{[4-amino-5-hydroxy-6-(hydroxymethyl)oxan-2-yl]oxy}-2,5,12-trihydroxy-7-methoxy-6,11-dioxo-1,2,3,4,6,11-hexahydrotetracen-2-yl]-2-oxoethoxy}sulfonic acid
(8S)-10-{[4-amino-5-hydroxy-6-(hydroxymethyl)oxan-2-yl]oxy}-6,8,11-trihydroxy-8-(2-hydroxyacetyl)-1-methoxy-5,7,8,9,10,12-hexahydrotetracene-5,12-dione = [4-amino-2-(hydroxymethyl)-6-{[(3S)-3,5,12-trihydroxy-3-(2-hydroxyacetyl)-10-methoxy-6,11-dioxo-1,2,3,4,6,11-hexahydrotetracen-1-yl]oxy}oxan-3-yl]oxidanesulfonic acid
(8S)-10-[(4-amino-5-hydroxy-6-methyloxan-2-yl)oxy]-3,6,8,11-tetrahydroxy-8-(2-hydroxyacetyl)-1-methoxy-5,7,8,9,10,12-hexahydrotetracene-5,12-dione = 6-{[(9S)-7-[(4-amino-5-hydroxy-6-methyloxan-2-yl)oxy]-6,9,11-trihydroxy-9-(2-hydroxyacetyl)-4-methoxy-5,12-dioxo-5,7,8,9,10,12-hexahydrotetracen-2-yl]oxy}-3,4,5-trihydroxyoxane-2-carboxylic acid
(8S)-10-[(4-amino-5-hydroxy-6-methyloxan-2-yl)oxy]-3,6,8,11-tetrahydroxy-8-(2-hydroxyacetyl)-1-methoxy-5,7,8,9,10,12-hexahydrotetracene-5,12-dione = 6-{[(3S)-1-[(4-amino-5-hydroxy-6-methyloxan-2-yl)oxy]-3,8,12-trihydroxy-3-(2-hydroxyacetyl)-10-methoxy-6,11-dioxo-1,2,3,4,6,11-hexahydrotetracen-5-yl]oxy}-3,4,5-trihydroxyoxane-2-carboxylic acid
(8S)-10-[(4-amino-5-hydroxy-6-methyloxan-2-yl)oxy]-3,6,8,11-tetrahydroxy-8-(2-hydroxyacetyl)-1-methoxy-5,7,8,9,10,12-hexahydrotetracene-5,12-dione = 6-{[(2R)-4-[(4-amino-5-hydroxy-6-methyloxan-2-yl)oxy]-2,9,12-trihydroxy-2-(2-hydroxyacetyl)-7-methoxy-6,11-dioxo-1,2,3,4,6,11-hexahydrotetracen-5-yl]oxy}-3,4,5-trihydroxyoxane-2-carboxylic acid
(8S)-10-[(4-amino-5-hydroxy-6-methyloxan-2-yl)oxy]-3,6,8,11-tetrahydroxy-8-(2-hydroxyacetyl)-1-methoxy-5,7,8,9,10,12-hexahydrotetracene-5,12-dione = {2-[(2S)-4-[(4-amino-5-hydroxy-6-methyloxan-2-yl)oxy]-2,5,9,12-tetrahydroxy-7-methoxy-6,11-dioxo-1,2,3,4,6,11-hexahydrotetracen-2-yl]-2-oxoethoxy}sulfonic acid
(8S)-10-[(4-amino-5-hydroxy-6-methyloxan-2-yl)oxy]-3,6,8,11-tetrahydroxy-8-(2-hydroxyacetyl)-1-methoxy-5,7,8,9,10,12-hexahydrotetracene-5,12-dione = (4-amino-2-methyl-6-{[(3S)-3,5,8,12-tetrahydroxy-3-(2-hydroxyacetyl)-10-methoxy-6,11-dioxo-1,2,3,4,6,11-hexahydrotetracen-1-yl]oxy}oxan-3-yl)oxidanesulfonic acid
(8S)-10-[(4-amino-5-hydroxy-6-methyloxan-2-yl)oxy]-2,6,8,11-tetrahydroxy-8-(2-hydroxyacetyl)-1-methoxy-5,7,8,9,10,12-hexahydrotetracene-5,12-dione = 6-{[(8S)-10-[(4-amino-5-hydroxy-6-methyloxan-2-yl)oxy]-6,8,11-trihydroxy-8-(2-hydroxyacetyl)-1-methoxy-5,12-dioxo-5,7,8,9,10,12-hexahydrotetracen-2-yl]oxy}-3,4,5-trihydroxyoxane-2-carboxylic acid
(8S)-10-[(4-amino-5-hydroxy-6-methyloxan-2-yl)oxy]-2,6,8,11-tetrahydroxy-8-(2-hydroxyacetyl)-1-methoxy-5,7,8,9,10,12-hexahydrotetracene-5,12-dione = 6-{[(3S)-1-[(4-amino-5-hydroxy-6-methyloxan-2-yl)oxy]-3,9,12-trihydroxy-3-(2-hydroxyacetyl)-10-methoxy-6,11-dioxo-1,2,3,4,6,11-hexahydrotetracen-5-yl]oxy}-3,4,5-trihydroxyoxane-2-carboxylic acid
(8S)-10-[(4-amino-5-hydroxy-6-methyloxan-2-yl)oxy]-2,6,8,11-tetrahydroxy-8-(2-hydroxyacetyl)-1-methoxy-5,7,8,9,10,12-hexahydrotetracene-5,12-dione = 6-{[(2R)-4-[(4-amino-5-hydroxy-6-methyloxan-2-yl)oxy]-2,8,12-trihydroxy-2-(2-hydroxyacetyl)-7-methoxy-6,11-dioxo-1,2,3,4,6,11-hexahydrotetracen-5-yl]oxy}-3,4,5-trihydroxyoxane-2-carboxylic acid
(8S)-10-[(4-amino-5-hydroxy-6-methyloxan-2-yl)oxy]-2,6,8,11-tetrahydroxy-8-(2-hydroxyacetyl)-1-methoxy-5,7,8,9,10,12-hexahydrotetracene-5,12-dione = {2-[(2S)-4-[(4-amino-5-hydroxy-6-methyloxan-2-yl)oxy]-2,5,8,12-tetrahydroxy-7-methoxy-6,11-dioxo-1,2,3,4,6,11-hexahydrotetracen-2-yl]-2-oxoethoxy}sulfonic acid
(8S)-10-[(4-amino-5-hydroxy-6-methyloxan-2-yl)oxy]-2,6,8,11-tetrahydroxy-8-(2-hydroxyacetyl)-1-methoxy-5,7,8,9,10,12-hexahydrotetracene-5,12-dione = (4-amino-2-methyl-6-{[(3S)-3,5,9,12-tetrahydroxy-3-(2-hydroxyacetyl)-10-methoxy-6,11-dioxo-1,2,3,4,6,11-hexahydrotetracen-1-yl]oxy}oxan-3-yl)oxidanesulfonic acid
(8R)-10-[(4-amino-5-hydroxy-6-methyloxan-2-yl)oxy]-6,7,8,11-tetrahydroxy-8-(2-hydroxyacetyl)-1-methoxy-5,7,8,9,10,12-hexahydrotetracene-5,12-dione = 6-{[(3R)-1-[(4-amino-5-hydroxy-6-methyloxan-2-yl)oxy]-3,4,12-trihydroxy-3-(2-hydroxyacetyl)-10-methoxy-6,11-dioxo-1,2,3,4,6,11-hexahydrotetracen-5-yl]oxy}-3,4,5-trihydroxyoxane-2-carboxylic acid
(8R)-10-[(4-amino-5-hydroxy-6-methyloxan-2-yl)oxy]-6,7,8,11-tetrahydroxy-8-(2-hydroxyacetyl)-1-methoxy-5,7,8,9,10,12-hexahydrotetracene-5,12-dione = 6-{[(2S)-4-[(4-amino-5-hydroxy-6-methyloxan-2-yl)oxy]-1,2,12-trihydroxy-2-(2-hydroxyacetyl)-7-methoxy-6,11-dioxo-1,2,3,4,6,11-hexahydrotetracen-5-yl]oxy}-3,4,5-trihydroxyoxane-2-carboxylic acid
(8R)-10-[(4-amino-5-hydroxy-6-methyloxan-2-yl)oxy]-6,7,8,11-tetrahydroxy-8-(2-hydroxyacetyl)-1-methoxy-5,7,8,9,10,12-hexahydrotetracene-5,12-dione = {2-[(2R)-4-[(4-amino-5-hydroxy-6-methyloxan-2-yl)oxy]-1,2,5,12-tetrahydroxy-7-methoxy-6,11-dioxo-1,2,3,4,6,11-hexahydrotetracen-2-yl]-2-oxoethoxy}sulfonic acid
(8R)-10-[(4-amino-5-hydroxy-6-methyloxan-2-yl)oxy]-6,7,8,11-tetrahydroxy-8-(2-hydroxyacetyl)-1-methoxy-5,7,8,9,10,12-hexahydrotetracene-5,12-dione = [(2R)-4-[(4-amino-5-hydroxy-6-methyloxan-2-yl)oxy]-2,5,12-trihydroxy-2-(2-hydroxyacetyl)-7-methoxy-6,11-dioxo-1,2,3,4,6,11-hexahydrotetracen-1-yl]oxidanesulfonic acid
(8R)-10-[(4-amino-5-hydroxy-6-methyloxan-2-yl)oxy]-6,7,8,11-tetrahydroxy-8-(2-hydroxyacetyl)-1-methoxy-5,7,8,9,10,12-hexahydrotetracene-5,12-dione = (4-amino-2-methyl-6-{[(3R)-3,4,5,12-tetrahydroxy-3-(2-hydroxyacetyl)-10-methoxy-6,11-dioxo-1,2,3,4,6,11-hexahydrotetracen-1-yl]oxy}oxan-3-yl)oxidanesulfonic acid
(8S)-10-[(4-amino-5-hydroxy-6-methyloxan-2-yl)oxy]-1,6,8,11-tetrahydroxy-8-(2-hydroxyacetyl)-5,7,8,9,10,12-hexahydrotetracene-5,12-dione = 6-{[(3S)-1-[(4-amino-5-hydroxy-6-methyloxan-2-yl)oxy]-3,10,12-trihydroxy-3-(2-hydroxyacetyl)-6,11-dioxo-1,2,3,4,6,11-hexahydrotetracen-5-yl]oxy}-3,4,5-trihydroxyoxane-2-carboxylic acid
(8S)-10-[(4-amino-5-hydroxy-6-methyloxan-2-yl)oxy]-1,6,8,11-tetrahydroxy-8-(2-hydroxyacetyl)-5,7,8,9,10,12-hexahydrotetracene-5,12-dione = 6-{[(2R)-4-[(4-amino-5-hydroxy-6-methyloxan-2-yl)oxy]-2,7,12-trihydroxy-2-(2-hydroxyacetyl)-6,11-dioxo-1,2,3,4,6,11-hexahydrotetracen-5-yl]oxy}-3,4,5-trihydroxyoxane-2-carboxylic acid
(8S)-10-[(4-amino-5-hydroxy-6-methyloxan-2-yl)oxy]-1,6,8,11-tetrahydroxy-8-(2-hydroxyacetyl)-5,7,8,9,10,12-hexahydrotetracene-5,12-dione = 6-{[(8S)-10-[(4-amino-5-hydroxy-6-methyloxan-2-yl)oxy]-6,8,11-trihydroxy-8-(2-hydroxyacetyl)-5,12-dioxo-5,7,8,9,10,12-hexahydrotetracen-1-yl]oxy}-3,4,5-trihydroxyoxane-2-carboxylic acid
(8S)-10-[(4-amino-5-hydroxy-6-methyloxan-2-yl)oxy]-1,6,8,11-tetrahydroxy-8-(2-hydroxyacetyl)-5,7,8,9,10,12-hexahydrotetracene-5,12-dione = {2-[(2S)-4-[(4-amino-5-hydroxy-6-methyloxan-2-yl)oxy]-2,5,7,12-tetrahydroxy-6,11-dioxo-1,2,3,4,6,11-hexahydrotetracen-2-yl]-2-oxoethoxy}sulfonic acid
(8S)-10-[(4-amino-5-hydroxy-6-methyloxan-2-yl)oxy]-1,6,8,11-tetrahydroxy-8-(2-hydroxyacetyl)-5,7,8,9,10,12-hexahydrotetracene-5,12-dione = (4-amino-2-methyl-6-{[(3S)-3,5,10,12-tetrahydroxy-3-(2-hydroxyacetyl)-6,11-dioxo-1,2,3,4,6,11-hexahydrotetracen-1-yl]oxy}oxan-3-yl)oxidanesulfonic acid
2-[(2S)-4-[(4-amino-5-hydroxy-6-methyloxan-2-yl)oxy]-2,5,12-trihydroxy-7-methoxy-6,11-dioxo-1,2,3,4,6,11-hexahydrotetracen-2-yl]-2-oxoacetaldehyde = 6-{[(3S)-1-[(4-amino-5-hydroxy-6-methyloxan-2-yl)oxy]-3,12-dihydroxy-10-methoxy-6,11-dioxo-3-(2-oxoacetyl)-1,2,3,4,6,11-hexahydrotetracen-5-yl]oxy}-3,4,5-trihydroxyoxane-2-carboxylic acid
2-[(2S)-4-[(4-amino-5-hydroxy-6-methyloxan-2-yl)oxy]-2,5,12-trihydroxy-7-methoxy-6,11-dioxo-1,2,3,4,6,11-hexahydrotetracen-2-yl]-2-oxoacetaldehyde = 6-{[(2R)-4-[(4-amino-5-hydroxy-6-methyloxan-2-yl)oxy]-2,12-dihydroxy-7-methoxy-6,11-dioxo-2-(2-oxoacetyl)-1,2,3,4,6,11-hexahydrotetracen-5-yl]oxy}-3,4,5-trihydroxyoxane-2-carboxylic acid
2-[(2S)-4-[(4-amino-5-hydroxy-6-methyloxan-2-yl)oxy]-2,5,12-trihydroxy-7-methoxy-6,11-dioxo-1,2,3,4,6,11-hexahydrotetracen-2-yl]-2-oxoacetaldehyde = (4-amino-2-methyl-6-{[(3S)-3,5,12-trihydroxy-10-methoxy-6,11-dioxo-3-(2-oxoacetyl)-1,2,3,4,6,11-hexahydrotetracen-1-yl]oxy}oxan-3-yl)oxidanesulfonic acid
(8S)-10-[(4-amino-5-hydroxy-6-methylideneoxan-2-yl)oxy]-6,8,11-trihydroxy-8-(2-hydroxyacetyl)-1-methoxy-5,7,8,9,10,12-hexahydrotetracene-5,12-dione = 6-{[(3S)-1-[(4-amino-5-hydroxy-6-methylideneoxan-2-yl)oxy]-3,12-dihydroxy-3-(2-hydroxyacetyl)-10-methoxy-6,11-dioxo-1,2,3,4,6,11-hexahydrotetracen-5-yl]oxy}-3,4,5-trihydroxyoxane-2-carboxylic acid
(8S)-10-[(4-amino-5-hydroxy-6-methylideneoxan-2-yl)oxy]-6,8,11-trihydroxy-8-(2-hydroxyacetyl)-1-methoxy-5,7,8,9,10,12-hexahydrotetracene-5,12-dione = 6-{[(2R)-4-[(4-amino-5-hydroxy-6-methylideneoxan-2-yl)oxy]-2,12-dihydroxy-2-(2-hydroxyacetyl)-7-methoxy-6,11-dioxo-1,2,3,4,6,11-hexahydrotetracen-5-yl]oxy}-3,4,5-trihydroxyoxane-2-carboxylic acid
(8S)-10-[(4-amino-5-hydroxy-6-methylideneoxan-2-yl)oxy]-6,8,11-trihydroxy-8-(2-hydroxyacetyl)-1-methoxy-5,7,8,9,10,12-hexahydrotetracene-5,12-dione = {2-[(2S)-4-[(4-amino-5-hydroxy-6-methylideneoxan-2-yl)oxy]-2,5,12-trihydroxy-7-methoxy-6,11-dioxo-1,2,3,4,6,11-hexahydrotetracen-2-yl]-2-oxoethoxy}sulfonic acid
(8S)-10-[(4-amino-5-hydroxy-6-methylideneoxan-2-yl)oxy]-6,8,11-trihydroxy-8-(2-hydroxyacetyl)-1-methoxy-5,7,8,9,10,12-hexahydrotetracene-5,12-dione = (4-amino-2-methylidene-6-{[(3S)-3,5,12-trihydroxy-3-(2-hydroxyacetyl)-10-methoxy-6,11-dioxo-1,2,3,4,6,11-hexahydrotetracen-1-yl]oxy}oxan-3-yl)oxidanesulfonic acid
2-(1-{[(1-{3-[(E)-2-(7-chloroquinolin-2-yl)ethenyl]phenyl}-3-hydroxy-3-[2-(2-hydroxypropan-2-yl)phenyl]propyl)sulfanyl]methyl}cyclopropyl)acetic acid = 6-[3-({[1-(carboxymethyl)cyclopropyl]methyl}sulfanyl)-3-{3-[(E)-2-(7-chloroquinolin-2-yl)ethenyl]phenyl}-1-[2-(2-hydroxypropan-2-yl)phenyl]propoxy]-3,4,5-trihydroxyoxane-2-carboxylic acid
2-(1-{[(1-{3-[(E)-2-(7-chloroquinolin-2-yl)ethenyl]phenyl}-3-hydroxy-3-[2-(2-hydroxypropan-2-yl)phenyl]propyl)sulfanyl]methyl}cyclopropyl)acetic acid = 6-[(2-{2-[3-({[1-(carboxymethyl)cyclopropyl]methyl}sulfanyl)-3-{3-[(E)-2-(7-chloroquinolin-2-yl)ethenyl]phenyl}-1-hydroxypropyl]phenyl}propan-2-yl)oxy]-3,4,5-trihydroxyoxane-2-carboxylic acid
2-(1-{[(1-{3-[(E)-2-(7-chloroquinolin-2-yl)ethenyl]phenyl}-3-hydroxy-3-[2-(2-hydroxypropan-2-yl)phenyl]propyl)sulfanyl]methyl}cyclopropyl)acetic acid = 6-{[2-(1-{[(1-{3-[(E)-2-(7-chloroquinolin-2-yl)ethenyl]phenyl}-3-hydroxy-3-[2-(2-hydroxypropan-2-yl)phenyl]propyl)sulfanyl]methyl}cyclopropyl)acetyl]oxy}-3,4,5-trihydroxyoxane-2-carboxylic acid
2-(1-{[(1-{3-[(E)-2-(7-chloroquinolin-2-yl)ethenyl]phenyl}-3-hydroxy-3-[2-(2-hydroxypropan-2-yl)phenyl]propyl)sulfanyl]methyl}cyclopropyl)acetic acid = 2-(1-{[(1-{3-[(E)-2-(7-chloroquinolin-2-yl)ethenyl]phenyl}-3-[2-(2-hydroxypropan-2-yl)phenyl]-3-(sulfooxy)propyl)sulfanyl]methyl}cyclopropyl)acetic acid
2-(1-{[(1-{3-[(E)-2-(7-chloroquinolin-2-yl)ethenyl]phenyl}-3-hydroxy-3-[2-(2-hydroxypropan-2-yl)phenyl]propyl)sulfanyl]methyl}cyclopropyl)acetic acid = {[1-(carboxymethyl)cyclopropyl]methyl}(1-{3-[(E)-2-(7-chloroquinolin-2-yl)ethenyl]phenyl}-3-hydroxy-3-[2-(2-hydroxypropan-2-yl)phenyl]propyl)methylsulfanium
2-(1-{[(1-{3-[(E)-2-(7-chloro-6-hydroxyquinolin-2-yl)ethenyl]phenyl}-3-[2-(2-hydroxypropan-2-yl)phenyl]propyl)sulfanyl]methyl}cyclopropyl)acetic acid = 6-({2-[(E)-2-{3-[1-({[1-(carboxymethyl)cyclopropyl]methyl}sulfanyl)-3-[2-(2-hydroxypropan-2-yl)phenyl]propyl]phenyl}ethenyl]-7-chloroquinolin-6-yl}oxy)-3,4,5-trihydroxyoxane-2-carboxylic acid
2-(1-{[(1-{3-[(E)-2-(7-chloro-6-hydroxyquinolin-2-yl)ethenyl]phenyl}-3-[2-(2-hydroxypropan-2-yl)phenyl]propyl)sulfanyl]methyl}cyclopropyl)acetic acid = 6-{[2-(1-{[(1-{3-[(E)-2-(7-chloro-6-hydroxyquinolin-2-yl)ethenyl]phenyl}-3-[2-(2-hydroxypropan-2-yl)phenyl]propyl)sulfanyl]methyl}cyclopropyl)acetyl]oxy}-3,4,5-trihydroxyoxane-2-carboxylic acid
2-(1-{[(1-{3-[(E)-2-(7-chloroquinolin-2-yl)ethenyl]-2-hydroxyphenyl}-3-[2-(2-hydroxypropan-2-yl)phenyl]propyl)sulfanyl]methyl}cyclopropyl)acetic acid = 6-{2-[1-({[1-(carboxymethyl)cyclopropyl]methyl}sulfanyl)-3-[2-(2-hydroxypropan-2-yl)phenyl]propyl]-6-[(E)-2-(7-chloroquinolin-2-yl)ethenyl]phenoxy}-3,4,5-trihydroxyoxane-2-carboxylic acid
2-(1-{[(1-{3-[(E)-2-(7-chloroquinolin-2-yl)ethenyl]-2-hydroxyphenyl}-3-[2-(2-hydroxypropan-2-yl)phenyl]propyl)sulfanyl]methyl}cyclopropyl)acetic acid = 6-{[2-(1-{[(1-{3-[(E)-2-(7-chloroquinolin-2-yl)ethenyl]-2-hydroxyphenyl}-3-[2-(2-hydroxypropan-2-yl)phenyl]propyl)sulfanyl]methyl}cyclopropyl)acetyl]oxy}-3,4,5-trihydroxyoxane-2-carboxylic acid
2-(1-{[(1-{3-[(E)-2-(7-chloroquinolin-2-yl)ethenyl]-2-hydroxyphenyl}-3-[2-(2-hydroxypropan-2-yl)phenyl]propyl)sulfanyl]methyl}cyclopropyl)acetic acid = {[1-(carboxymethyl)cyclopropyl]methyl}(1-{3-[2-(7-chloroquinolin-2-yl)ethenyl]-2-hydroxyphenyl}-3-[2-(2-hydroxypropan-2-yl)phenyl]propyl)methylsulfanium
2-(1-{[(1-{3-[(E)-2-(7-chloroquinolin-2-yl)ethenyl]-4-hydroxyphenyl}-3-[2-(2-hydroxypropan-2-yl)phenyl]propyl)sulfanyl]methyl}cyclopropyl)acetic acid = 6-{4-[1-({[1-(carboxymethyl)cyclopropyl]methyl}sulfanyl)-3-[2-(2-hydroxypropan-2-yl)phenyl]propyl]-2-[(E)-2-(7-chloroquinolin-2-yl)ethenyl]phenoxy}-3,4,5-trihydroxyoxane-2-carboxylic acid
2-(1-{[(1-{3-[(E)-2-(7-chloroquinolin-2-yl)ethenyl]-4-hydroxyphenyl}-3-[2-(2-hydroxypropan-2-yl)phenyl]propyl)sulfanyl]methyl}cyclopropyl)acetic acid = 6-{[2-(1-{[(1-{3-[(E)-2-(7-chloroquinolin-2-yl)ethenyl]-4-hydroxyphenyl}-3-[2-(2-hydroxypropan-2-yl)phenyl]propyl)sulfanyl]methyl}cyclopropyl)acetyl]oxy}-3,4,5-trihydroxyoxane-2-carboxylic acid
2-(1-{[(1-{3-[(E)-2-(7-chloroquinolin-2-yl)ethenyl]-4-hydroxyphenyl}-3-[2-(2-hydroxypropan-2-yl)phenyl]propyl)sulfanyl]methyl}cyclopropyl)acetic acid = 2-(1-{[(1-{3-[(E)-2-(7-chloroquinolin-2-yl)ethenyl]-4-(sulfooxy)phenyl}-3-[2-(2-hydroxypropan-2-yl)phenyl]propyl)sulfanyl]methyl}cyclopropyl)acetic acid
2-(1-{[(1-{5-[(E)-2-(7-chloroquinolin-2-yl)ethenyl]-2-hydroxyphenyl}-3-[2-(2-hydroxypropan-2-yl)phenyl]propyl)sulfanyl]methyl}cyclopropyl)acetic acid = 6-{2-[1-({[1-(carboxymethyl)cyclopropyl]methyl}sulfanyl)-3-[2-(2-hydroxypropan-2-yl)phenyl]propyl]-4-[(E)-2-(7-chloroquinolin-2-yl)ethenyl]phenoxy}-3,4,5-trihydroxyoxane-2-carboxylic acid
2-(1-{[(1-{5-[(E)-2-(7-chloroquinolin-2-yl)ethenyl]-2-hydroxyphenyl}-3-[2-(2-hydroxypropan-2-yl)phenyl]propyl)sulfanyl]methyl}cyclopropyl)acetic acid = 6-{[2-(1-{[(1-{5-[(E)-2-(7-chloroquinolin-2-yl)ethenyl]-2-hydroxyphenyl}-3-[2-(2-hydroxypropan-2-yl)phenyl]propyl)sulfanyl]methyl}cyclopropyl)acetyl]oxy}-3,4,5-trihydroxyoxane-2-carboxylic acid
2-(1-{[(1-{5-[(E)-2-(7-chloroquinolin-2-yl)ethenyl]-2-hydroxyphenyl}-3-[2-(2-hydroxypropan-2-yl)phenyl]propyl)sulfanyl]methyl}cyclopropyl)acetic acid = 2-(1-{[(1-{5-[(E)-2-(7-chloroquinolin-2-yl)ethenyl]-2-(sulfooxy)phenyl}-3-[2-(2-hydroxypropan-2-yl)phenyl]propyl)sulfanyl]methyl}cyclopropyl)acetic acid
2-(1-{[(1-{5-[(E)-2-(7-chloroquinolin-2-yl)ethenyl]-2-hydroxyphenyl}-3-[2-(2-hydroxypropan-2-yl)phenyl]propyl)sulfanyl]methyl}cyclopropyl)acetic acid = {[1-(carboxymethyl)cyclopropyl]methyl}(1-{5-[2-(7-chloroquinolin-2-yl)ethenyl]-2-hydroxyphenyl}-3-[2-(2-hydroxypropan-2-yl)phenyl]propyl)methylsulfanium
2-{1-[(1-{3-[(E)-2-(7-chloroquinolin-2-yl)ethenyl]phenyl}-3-[2-(2-hydroxypropan-2-yl)phenyl]propanesulfinyl)methyl]cyclopropyl}acetic acid = 6-({2-[2-(3-{[1-(carboxymethyl)cyclopropyl]methanesulfinyl}-3-{3-[(E)-2-(7-chloroquinolin-2-yl)ethenyl]phenyl}propyl)phenyl]propan-2-yl}oxy)-3,4,5-trihydroxyoxane-2-carboxylic acid
2-{1-[(1-{3-[(E)-2-(7-chloroquinolin-2-yl)ethenyl]phenyl}-3-[2-(2-hydroxypropan-2-yl)phenyl]propanesulfinyl)methyl]cyclopropyl}acetic acid = 6-[(2-{1-[(1-{3-[(E)-2-(7-chloroquinolin-2-yl)ethenyl]phenyl}-3-[2-(2-hydroxypropan-2-yl)phenyl]propanesulfinyl)methyl]cyclopropyl}acetyl)oxy]-3,4,5-trihydroxyoxane-2-carboxylic acid
2-(1-{[(1-{3-[3-(7-chloroquinolin-2-yl)oxiran-2-yl]phenyl}-3-[2-(2-hydroxypropan-2-yl)phenyl]propyl)sulfanyl]methyl}cyclopropyl)acetic acid = 6-[(2-{2-[3-({[1-(carboxymethyl)cyclopropyl]methyl}sulfanyl)-3-{3-[3-(7-chloroquinolin-2-yl)oxiran-2-yl]phenyl}propyl]phenyl}propan-2-yl)oxy]-3,4,5-trihydroxyoxane-2-carboxylic acid
2-(1-{[(1-{3-[3-(7-chloroquinolin-2-yl)oxiran-2-yl]phenyl}-3-[2-(2-hydroxypropan-2-yl)phenyl]propyl)sulfanyl]methyl}cyclopropyl)acetic acid = 6-{[2-(1-{[(1-{3-[3-(7-chloroquinolin-2-yl)oxiran-2-yl]phenyl}-3-[2-(2-hydroxypropan-2-yl)phenyl]propyl)sulfanyl]methyl}cyclopropyl)acetyl]oxy}-3,4,5-trihydroxyoxane-2-carboxylic acid